Lipopolysaccharides
Chlorocebus aethiops, Comparative Toxicogenomics Database, MeSH D008070

Effects on cell and tissue processes:
- Lipopolysaccharides results in increased apoptotic process, in Vero Cells (PMID 19544645)
- Tacrine inhibits the reaction [Lipopolysaccharides results in increased apoptotic process], in Vero Cells (PMID 19544645)
